Relations of Homo sapiens CGB3 in Comparative Toxicogenomics Database, through Pathway Commons (part 2 of 2)
Pathway Commons computed the links between genes from records about chemicals. Many just mean that two genes share a chemical or a treatment in the cited papers.

CGB3 changes the state of LCN2 [PMID 8263139, 18191855, 19368227, 19698761, 20130263, 22429990 and 2 more]; LCOR [PMID 8263139, 18191855, 19368227, 20130263, 22429990, 22461451 and 4 more]; LEP [PMID 16048798, 16085667, 18191855, 18832102, 19368227, 19541795 and 12 more]; LHB [PMID 909588, 2544411, 2685008, 3299987, 7589908, 7655650 and 17 more]; LHX4 [PMID 8263139, 18191855, 19368227, 20130263, 22429990, 22461451 and 2 more]; LLGL2 [PMID 8263139, 17962382, 18191855, 19368227, 20130263, 22429990 and 2 more]; LMNB2 [PMID 8263139, 18191855, 19368227, 20130263, 22429990, 22461451 and 2 more]; LRRFIP1 [PMID 8263139, 18191855, 19368227, 20130263, 22429990, 22461451 and 2 more]; MAGOH [PMID 8263139, 18191855, 19368227, 20130263, 22429990, 22461451 and 2 more]; MAK [PMID 8263139, 16951154]; MAP4K3 [PMID 8263139, 18191855, 19368227, 20130263, 22429990, 22461451 and 2 more]; MBD2 [PMID 8263139, 18191855, 19368227, 20130263, 20631324, 22429990 and 3 more]; MED1 [PMID 8263139, 15650019, 18191855, 19368227, 20130263, 22429990 and 4 more]; MED25 [PMID 8263139, 18191855, 19368227, 20130263, 22429990, 22461451 and 2 more]; MEN1 [PMID 8263139, 18191855, 19368227, 20130263, 22429990, 22461451 and 2 more]; MGMT [PMID 8263139, 18191855, 19368227, 20130263, 22429990, 22461451 and 2 more]; MIR34B [PMID 8263139, 18191855, 19368227, 20130263, 22113133, 22429990 and 2 more]; MMP1 [PMID 8263139, 17157789, 18191855, 19368227, 20130263, 22429990 and 2 more]; MMP2 [PMID 8263139, 18191855, 19368227, 20130263, 22429990, 22461451 and 2 more]; MMP3 [PMID 8263139, 16009159, 16085667, 18191855, 18832102, 19368227 and 13 more]; MMP7 [PMID 8263139, 16009159, 16085667, 18191855, 18832102, 19368227 and 13 more]; MMP9 [PMID 8263139, 18191855, 19368227, 20130263, 20951759, 22429990 and 2 more]; MT-ATP6 [PMID 8263139, 18191855, 19368227, 20130263, 21034808, 22429990 and 2 more]; MTA1 [PMID 8263139, 18191855, 19368227, 20130263, 22429990, 22461451 and 2 more]; MYC [PMID 8263139, 17157789, 18191855, 19368227, 19698761, 20130263 and 5 more].
CGB3 changes the state of MYH10 [PMID 8263139, 16901965, 18191855, 19368227, 20130263, 22429990 and 2 more]; N4BP3 [PMID 8263139, 18191855, 19368227, 20130263, 22429990, 22461451 and 2 more]; NCOA1 [PMID 8263139, 10964929, 15236964, 15650019, 16085667, 16489025 and 30 more]; NCOA2 [PMID 8263139, 10964929, 15084758, 16648561, 17395694, 17872375 and 14 more]; NCOA3 [PMID 8263139, 17157789, 17395694, 17872375, 17910454, 18191855 and 16 more]; NCOA6 [PMID 8263139, 18191855, 19368227, 20130263, 22429990, 22461451 and 4 more]; NCOR1 [PMID 8263139, 16648561, 17157789, 17872375, 18191855, 19368227 and 10 more]; NCOR2 [PMID 8263139, 16648561, 18191855, 19368227, 19698761, 20130263 and 3 more]; NDUFS3 [PMID 8263139, 18191855, 19368227, 20130263, 22429990, 22461451 and 2 more]; NELFB [PMID 8263139, 18191855, 19368227, 20130263, 22429990, 22461451 and 4 more]; NEMF [PMID 8263139, 18191855, 19368227, 20130263, 22429990, 22461451 and 2 more]; NFKB1 [PMID 8263139, 10614622, 18191855, 19368227, 20130263, 22429990 and 2 more]; NFKBIB [PMID 8263139, 18191855, 19368227, 20130263, 22429990, 22461451 and 3 more]; NKD1 [PMID 8263139, 17962382, 18191855, 19368227, 20130263, 22429990 and 2 more]; NMNAT1 [PMID 8263139, 18191855, 19368227, 20130263, 22429990, 22461451 and 2 more]; NOTCH1 [PMID 8263139, 18191855, 19368227, 19838210, 20130263, 22429990 and 2 more]; NR0B1 [PMID 8263139, 18191855, 19368227, 20130263, 22429990, 22461451 and 3 more]; NR0B2 [PMID 8263139, 18191855, 19368227, 20130263, 22429990, 22461451 and 3 more]; NR1I2 [PMID 8263139, 14613717, 15650019, 16054614, 16085667, 18191855 and 18 more]; NR1I3 [PMID 8263139, 16085667, 18191855, 18832102, 19368227, 19541795 and 13 more]; NR3C1 [PMID 8263139, 16085667, 16507850, 17509631, 18060946, 18191855 and 16 more]; NR3C2 [PMID 2544411, 7589908, 7655650, 8263139, 11559018, 12207160 and 6 more]; NRBF2 [PMID 8263139, 18191855, 19368227, 20130263, 22429990, 22461451 and 2 more]; NRIP1 [PMID 8263139, 18191855, 19368227, 20130263, 22071320, 22429990 and 6 more]; NSD1 [PMID 8263139, 18191855, 19368227, 20130263, 22429990, 22461451 and 3 more].
CGB3 changes the state of NTPCR [PMID 8263139, 18191855, 19368227, 20130263, 22429990, 22461451 and 2 more]; ORM1 [PMID 8946472, 16085667, 16901474, 18191855, 18832102, 19368227 and 13 more]; ORM2 [PMID 8946472, 16085667, 18191855, 18832102, 19368227, 19541795 and 12 more]; P2RX4 [PMID 8263139, 18191855, 19368227, 20130263, 22429990, 22461451 and 2 more]; PABPN1 [PMID 8263139, 18191855, 19368227, 20130263, 22429990, 22461451 and 2 more]; PAK6 [PMID 8263139, 18191855, 19368227, 20130263, 22429990, 22461451 and 3 more]; PAPSS1 [PMID 8263139, 18191855, 19368227, 20130263, 22429990, 22461451 and 2 more]; PARP1 [PMID 8263139, 18191855, 19368227, 20130263, 21732360, 21990073 and 3 more]; PCK1 [PMID 8263139, 16085667, 18191855, 18832102, 19368227, 19541795 and 13 more]; PDE4B [PMID 16293762, 20667998, 22461451, 23347875]; PDGFA [PMID 8263139, 15866426, 18191855, 19368227, 20130263, 22429990 and 2 more]; PDGFB [PMID 8263139, 15866426, 18191855, 19368227, 20130263, 22429990 and 2 more]; PDK3 [PMID 8263139, 18191855, 19368227, 20130263, 22429990, 22461451 and 2 more]; PELP1 [PMID 8263139, 15466214, 18191855, 19368227, 20130263, 22429990 and 5 more]; PGAM4 [PMID 8263139, 18191855, 19368227, 20130263, 22429990, 22461451 and 2 more]; PGR [PMID 1544902, 2544411, 4375319, 7414049, 7589908, 7655650 and 35 more]; PHB1 [PMID 8263139, 18487222]; PHB2 [PMID 8263139, 18191855, 18997820, 19368227, 20130263, 22429990 and 2 more]; PIAS1 [PMID 8263139, 15666801, 18191855, 19368227, 20130263, 22429990 and 2 more]; PLAT [PMID 3119194, 8263139, 18191855, 19368227, 20130263, 22429990 and 2 more]; PLEKHG3 [PMID 8263139, 18191855, 19368227, 20130263, 22429990, 22461451 and 2 more]; PNRC1 [PMID 8263139, 18191855, 19368227, 20130263, 22429990, 22461451 and 3 more]; PNRC2 [PMID 8263139, 18191855, 19368227, 20130263, 22429990, 22461451 and 2 more]; POLR2A [PMID 8263139, 18191855, 19368227, 20130263, 22429990, 22461451 and 3 more]; POU5F1 [PMID 8263139, 18191855, 19368227, 20130263, 22132214, 22429990 and 3 more].
CGB3 changes the state of PPARA [PMID 8263139, 18191855, 19368227, 20130263, 22429990, 22461451 and 2 more]; PPARGC1A [PMID 8263139, 18191855, 19368227, 20130263, 22429990, 22461451 and 3 more]; PPARGC1B [PMID 8263139, 18191855, 19368227, 20130263, 22429990, 22461451 and 2 more]; PPRC1 [PMID 8263139, 18191855, 19368227, 20130263, 22429990, 22461451 and 4 more]; PRAME [PMID 8263139, 18191855, 19368227, 20130263, 22429990, 22461451 and 4 more]; PRKCE [PMID 8263139, 18191855, 19368227, 20130263, 22429990, 22461451 and 2 more]; PRL [PMID 3141044, 8263139, 9112368, 10652244, 12030773, 15811834 and 33 more]; PROX1 [PMID 8263139, 18191855, 19368227, 20130263, 22429990, 22461451 and 3 more]; PSME3 [PMID 8263139, 18191855, 19368227, 20130263, 22429990, 22461451 and 2 more]; PTGDR [PMID 9579725, 18555068, 27636113]; PTGER2 [PMID 18555068, 27636113]; PTGS2 [PMID 8263139, 17872375, 18191855, 19368227, 20130263, 22429990 and 2 more]; PTHLH [PMID 8263139, 9790998, 18191855, 19368227, 20130263, 22429990 and 2 more]; PTK2 [PMID 8263139, 9860891, 11335189, 11583108, 11875334, 12387416 and 73 more]; PUF60 [PMID 8263139, 18191855, 19368227, 20130263, 22429990, 22461451 and 2 more]; RABEP1 [PMID 8263139, 18191855, 19368227, 20130263, 22429990, 22461451 and 2 more]; RAP1B [PMID 20667998, 21693435, 22461451, 23347875]; RB1 [PMID 8263139, 18191855, 19368227, 20130263, 22429990, 22461451 and 2 more]; RBBP7 [PMID 8263139, 18191855, 19368227, 20130263, 22429990, 22461451 and 2 more]; RBL2 [PMID 8263139, 18191855, 19368227, 20130263, 22429990, 22461451 and 2 more]; RCOR1 [PMID 8263139, 18191855, 19368227, 20130263, 22429990, 22461451 and 2 more]; RELA [PMID 8263139, 10614622, 18191855, 19368227, 20130263, 22429990 and 3 more]; RFFL [PMID 8263139, 18191855, 19368227, 20130263, 22429990, 22461451 and 2 more]; RORA [PMID 8263139, 18191855, 19368227, 20130263, 21359227, 22429990 and 2 more]; SCAND1 [PMID 8263139, 18191855, 19368227, 20130263, 22429990, 22461451 and 2 more].
CGB3 changes the state of SCGB2A1 [PMID 8263139, 16020486]; SEMG1 [PMID 8263139, 18191855, 19368227, 20130263, 22429990, 22461451 and 2 more]; SERPINB9 [PMID 8263139, 14617632, 18191855, 19368227, 20130263, 22429990 and 2 more]; SF1 [PMID 8263139, 18191855, 19368227, 20130263, 22429990, 22461451 and 2 more]; SHBG [PMID 2544411, 7589908, 7655650, 8263139, 11559018, 12207160 and 23 more]; SHC1 [PMID 8263139, 16024245, 18191855, 19368227, 20130263, 22429990 and 3 more]; SIN3A [PMID 8263139, 18191855, 19368227, 19620290, 20130263, 22429990 and 2 more]; SIRT1 [PMID 8263139, 18191855, 19368227, 20130263, 22429990, 22461451 and 2 more]; SIRT2 [PMID 8263139, 18191855, 19368227, 20130263, 22429990, 22461451 and 2 more]; SLC25A1 [PMID 8263139, 18191855, 19368227, 20130263, 22429990, 22461451 and 2 more]; SLC30A9 [PMID 8263139, 18191855, 19368227, 20130263, 22429990, 22461451 and 3 more]; SLC39A9 [PMID 2544411, 7589908, 7655650, 8263139, 11559018, 12207160 and 6 more]; SMARCA2 [PMID 8263139, 18487222]; SMARCA4 [PMID 8263139, 18487222]; SMC4 [PMID 8263139, 18191855, 19368227, 20130263, 22429990, 22461451 and 2 more]; SMPDL3B [PMID 8263139, 18191855, 19368227, 20130263, 22429990, 22461451 and 2 more]; SMYD1 [PMID 8263139, 18191855, 19368227, 20130263, 22429990, 22461451 and 2 more]; SNRPF [PMID 8263139, 18191855, 19368227, 20130263, 22429990, 22461451 and 2 more]; SOCS3 [PMID 8263139, 16055089, 18191855, 19368227, 20130263, 22429990 and 2 more]; SORBS1 [PMID 8263139, 18191855, 19368227, 20130263, 22429990, 22461451 and 2 more]; SP1 [PMID 8263139, 16675542, 17088408, 18191855, 19368227, 20130263 and 4 more]; SPAG1 [PMID 8263139, 18191855, 19368227, 20130263, 22429990, 22461451 and 2 more]; SPATA13 [PMID 8263139, 17962382, 18191855, 19368227, 20130263, 22429990 and 2 more]; SPTB [PMID 8263139, 18191855, 19368227, 20130263, 22429990, 22461451 and 2 more]; SRA1 [PMID 8263139, 18191855, 19368227, 20130263, 22429990, 22461451 and 2 more].
CGB3 changes the state of SRC [PMID 8263139, 15466214, 18191855, 19368227, 20130263, 22429990 and 3 more]; SRPRB [PMID 8263139, 18191855, 19368227, 20130263, 22429990, 22461451 and 2 more]; STUB1 [PMID 8263139, 16037132, 18191855, 19368227, 20130263, 22429990 and 2 more]; SULT1E1 [PMID 8263139, 18191855, 19368227, 20130263, 22429990, 22461451 and 2 more]; TFF1 [PMID 8168101, 8263139, 14617632, 16972788, 17157789, 17872378 and 18 more]; TFF2 [PMID 8263139, 18191855, 19368227, 20130263, 20696891, 22429990 and 2 more]; TGFB1 [PMID 8263139, 16085667, 16403803, 18191855, 18832102, 19368227 and 13 more]; TGFB1I1 [PMID 8263139, 18191855, 19368227, 20130263, 22429990, 22461451 and 2 more]; THEM6 [PMID 8263139, 18191855, 19368227, 20130263, 22429990, 22461451 and 2 more]; THRAP3 [PMID 8263139, 18191855, 19368227, 20130263, 22429990, 22461451 and 2 more]; THRB [PMID 8263139, 33049310]; TMEM121B [PMID 8263139, 17962382, 18191855, 19368227, 20130263, 20404318 and 3 more]; TMEM205 [PMID 8263139, 18191855, 19368227, 20130263, 22429990, 22461451 and 2 more]; TMPRSS2 [PMID 8263139, 19541795, 20601956, 20667998, 21427060, 22258452]; TNF [PMID 2544411, 7589908, 7655650, 8263139, 11559018, 12207160 and 12 more]; TOMM70 [PMID 8263139, 18191855, 19368227, 20130263, 22429990, 22461451 and 2 more]; TP53 [PMID 8263139, 18191855, 19368227, 20130263, 22113133, 22429990 and 2 more]; TRAF6 [PMID 2544411, 7589908, 7655650, 8263139, 11559018, 12207160 and 10 more]; TRERF1 [PMID 8263139, 18191855, 19368227, 20130263, 22429990, 22461451 and 2 more]; TRIM2 [PMID 8263139, 18191855, 19368227, 20130263, 22429990, 22461451 and 2 more]; TRIM24 [PMID 8263139, 18191855, 19368227, 20130263, 22429990, 22461451 and 2 more]; TRIP4 [PMID 8263139, 18191855, 19368227, 20130263, 22429990, 22461451 and 2 more]; TRRAP [PMID 8263139, 18191855, 19368227, 20130263, 22429990, 22461451 and 3 more]; TSC22D3 [PMID 8263139, 18191855, 19368227, 20130263, 22429990, 22461451 and 2 more]; TSFM [PMID 8263139, 18191855, 19368227, 20130263, 22429990, 22461451 and 2 more].
CGB3 changes the state of TSKU [PMID 8263139, 18191855, 19368227, 20130263, 22071320, 22429990 and 2 more]; TTF1 [PMID 8263139, 18191855, 19368227, 19698761, 20130263, 22429990 and 2 more]; TUBB2A [PMID 8263139, 18191855, 19368227, 20130263, 22429990, 22461451 and 2 more]; TXNRD1 [PMID 8263139, 18191855, 19368227, 20130263, 22429990, 22461451 and 4 more]; UBE2I [PMID 8263139, 15666801, 18191855, 19368227, 20130263, 22429990 and 2 more]; UBE3A [PMID 8263139, 18191855, 19368227, 20130263, 22429990, 22461451 and 3 more]; VDR [PMID 8263139, 17088408, 18191855, 19368227, 20130263, 22429990 and 2 more]; VEGFA [PMID 8263139, 16085667, 16888808, 17289903, 18191855, 18252963 and 17 more]; VIM [PMID 8263139, 18191855, 19368227, 20130263, 22429990, 22461451 and 2 more]; WIPI1 [PMID 8263139, 18191855, 19368227, 20130263, 22429990, 22461451 and 3 more]; WWC1 [PMID 8263139, 18191855, 19368227, 20130263, 22429990, 22461451 and 2 more]; XBP1 [PMID 8263139, 18191855, 19368227, 20068169, 20130263, 22429990 and 3 more]; ZNHIT3 [PMID 8263139, 18191855, 19368227, 20130263, 22429990, 22461451 and 3 more].
CGB3 controls consumption of androgen [PMID 22429990]; estrone [PMID 22429990].
CGB3 controls expression of ABCC3 [PMID 19955106]; AHNAK2 [PMID 19955106]; CYP11A1 [PMID 23347875, 26049154]; CYP17A1; DKK1 [PMID 19955106]; DKK2 [PMID 19955106]; HIF1A [PMID 18591213]; HSD17B13; HSD3B1 [PMID 26049154]; MUC16 [PMID 19955106]; SFRP4 [PMID 19955106]; STAR [PMID 23347875]; VEGFA [PMID 18591213].
CGB3 controls production of 17beta-estradiol [PMID 8263139, 18191855, 19368227, 20130263, 22429990, 22461451 and 1 more]; 17beta-hydroxy-5alpha-androstan-3-one [PMID 8263139]; 3',5'-cyclic AMP [PMID 20667998, 22461451, 23347875]; androgen [PMID 19541795, 20667998, 21427060]; estrogen [PMID 16085667]; progesterone [PMID 16085667, 18191855, 18832102, 19368227, 19541795, 20130263 and 11 more]; prostaglandin F2alpha [PMID 18555068]; testosterone [PMID 2544411, 7589908, 7655650, 8263139, 11559018, 12207160 and 5 more].
CGB3 has its expression controlled by AHR [PMID 24361490]; TP53 [PMID 24361490].
CGB3 has its state changed by CXCL8 [PMID 24361490, 28238931]; GNRH1 [PMID 19261682]; HSPA1A [PMID 24361490, 31730894]; LHCGR [PMID 19261682].
CGB3 is affected by (4-chloro-2-methylphenoxy)acetic acid [PMID 19368227]; 1,2,5,6,9,10-hexabromocyclododecane [PMID 23347875]; 15-deoxy-delta(12,14)-prostaglandin J2 [PMID 15941851]; 2-(2-amino-3-methoxyphenyl)chromen-4-one [PMID 22875961]; 3-isobutyl-1-methyl-7H-xanthine [PMID 22461451]; 4-\{[(5,5,8,8-tetramethyl-5,6,7,8-tetrahydronaphthalen-2-yl)carbonyl]amino\}benzoic acid [PMID 15941851]; 9-cis-retinoic acid [PMID 15941851]; CH-223191 [PMID 24361490]; Delta(9)-tetrahydrocannabinol [PMID 26070387]; N-[2-(4-bromocinnamylamino)ethyl]isoquinoline-5-sulfonamide [PMID 20667998, 35908931]; Resveratrol [PMID 15280659, 23557933]; Rosiglitazone [PMID 15941851, 19497422]; SB 203580 [PMID 22222932]; Triptolide [PMID 22592319]; aflatoxin B1 [PMID 21641981, 22100608]; all-trans-retinoic acid [PMID 15498508, 15941851]; alpha-naphthoflavone [PMID 24361490]; amitraz [PMID 16085667]; anandamide [PMID 30610963]; atrazine [PMID 18461179, 19368227, 19541795, 20667998, 22378314, 22461451]; benzo[a]pyrene [PMID 24361490, 27901495]; bezafibrate [PMID 15708366]; bisphenol A [PMID 20214975]; bromodichloromethane [PMID 12970577, 14691210]; butanal [PMID 26079696].
CGB3 is affected by cadmium atom [PMID 35908931]; chlorpropham [PMID 19368227]; chlorpyrifos [PMID 22285354, 28549829]; cobalt dichloride [PMID 15708366]; colforsin daropate hydrochloride [PMID 23347875, 24361490, 35908931]; cyhexatin [PMID 15941851]; diuron [PMID 19368227]; ethylparaben [PMID 37690743]; fentin chloride [PMID 15941851, 19497422]; fentin hydroxide [PMID 15941851]; finasteride [PMID 20437568]; flame retardant [PMID 23347875]; indometacin [PMID 18555068]; lansoprazole [PMID 7589908]; linoleic acid [PMID 15708366]; linuron [PMID 19368227]; manganese(II) chloride [PMID 12699903]; mecoprop [PMID 19368227]; melittin; mono(2-ethylhexyl) phthalate [PMID 22461451]; pentachlorophenol [PMID 19368227]; perfluorooctane-1-sulfonic acid [PMID 32790152]; perfluorooctanoic acid [PMID 32790152]; pirinixic acid [PMID 19571398]; prochloraz [PMID 22461451].
CGB3 is affected by progesterone [PMID 18591213]; prostaglandin E2 [PMID 18555068]; simazine [PMID 19368227]; tamibarotene [PMID 15498508]; tebuconazole [PMID 26852204]; testosterone enanthate [PMID 21427060]; tributylstannane [PMID 15941851, 19497422]; triclosan [PMID 22461451]; triphenyl phosphate [PMID 26049154]; tris(2-chloroethyl) phosphate [PMID 26049154]; uranium atom [PMID 15672453]; valproic acid [PMID 29154799]; yohimbine [PMID 16085667]; zearalenone [PMID 22310176].